Reaction: L-glutamine:4-(methylsulfanyl)-2-oxobutanoate aminotransferase
KEGG reaction R12507

## Equation
L-Glutamine + 4-Methylthio-2-oxobutanoic acid <=> 2-Oxoglutaramate + L-Methionine

## Compounds
- L-Glutamine (C00064, C5H10N2O3)
- L-Methionine (C00073, C5H11NO2S)
- 2-Oxoglutaramate (C00940, C5H7NO4)
- 4-Methylthio-2-oxobutanoic acid (C01180, C5H8O3S)

## Pathways
- Cysteine and methionine metabolism (map00270)

## Modules
- Methionine salvage pathway (M00034)

## Enzymes
- L-glutamine---4-(methylsulfanyl)-2-oxobutanoate aminotransferase (EC 2.6.1.117)

## Orthologs
- L-glutamine---4-(methylsulfanyl)-2-oxobutanoate aminotransferase (mtnE, mtnV, K08969)
- L-glutamine---4-(methylsulfanyl)-2-oxobutanoate aminotransferase (GTK, K23977): Arabidopsis AT1G77670
